Reaction: 3 Malonyl-CoA + N-Methylanthraniloyl-CoA <-> H2O + 4 Coenzyme A + 3 CO2 + N-Methylanthraniloyltriacetic acid lactone (SABIO-RK)

Medicago sativa: naringenin-chalcone synthase (EC 2.3.1.74), CHS2 (P30074). Source: Expanding the biosynthetic repertoire of plant type III polyketide synthases by altering starter molecule specificity (PMID 11959984).
  - N-Methylanthraniloyl-CoA + Malonyl-CoA => Coenzyme A + H2O + CO2 + N-Methylanthraniloyltriacetic acid lactone
  values for mutant F215S CHS2, N-terminal His-tag, pH 7.0, 25.0 °C: Km(N-Methylanthraniloyl-CoA) 3e-06 M, kcat(N-Methylanthraniloyl-CoA) 0.0015 s^-1, kcat/Km(N-Methylanthraniloyl-CoA) 500 M^-1 s^-1